HIV-1 promoter:TFIID:TFIIA:TFIIB complex (HIV-1 promoter:TFIID:TFIIA:TFIIB complex [nucleoplasm])
Signalling relations curated in SPIKE. Organism: Homo sapiens.
Generated from Reactome HIV_1_promoter_TFIID_TFIIA_TFIIB_complex__nucleoplasm_1

- Complex with members: